Proposed signaling pathway modulated by TH2-3 in LPS-induced RAW264.7 cells
Tilapia Hepcidin 2-3 Peptide Modulates Lipopolysaccharide-induced Cytokines and Inhibits Tumor Necrosis Factor-α through Cyclooxygenase-2 and Phosphodiesterase 4D. Venugopal Rajanbabu, et al. J Biol Chem. 2010 Oct 1;285(40):30577-30586. PMC2945552, F11

Text mining of the figure suggests these Homo sapiens genes: MYD88, MT-CO2, PDE4D, CD14
